Diglucosyl-diacylglycerol biosynthesis in Staphylococcus aureus (strain MSSA476)

Class: Glycolipid metabolism

Member: UTP--glucose-1-phosphate uridylyltransferase, gene gtaB (SAS2386), UniProt Q6G6H5, EC 2.7.7.9
  alpha-D-glucose 1-phosphate + UTP + H(+) = UDP-alpha-D-glucose + diphosphate [RHEA:19889]
  Function: Catalyzes the formation of UDP-glucose from glucose-1-phosphate and UTP. This is an intermediate step in the biosynthesis of diglucosyl-diacylglycerol (Glc2-DAG), i.e. the predominant glycolipid found in the S.aureus membrane, which is also used as a membrane anchor for lipoteichoic acid (LTA) (By similarity).
Member: Phosphoglucomutase, gene pgcA (SAS2378), UniProt Q6G6I3, EC 5.4.2.2
  alpha-D-glucose 1-phosphate = alpha-D-glucose 6-phosphate [RHEA:23536]
  Cofactors: Mg(2+)
Member: Processive diacylglycerol beta-glucosyltransferase, gene ugtP (SAS0886), UniProt Q6GAR0, EC 2.4.1.315
  a 1,2-diacyl-3-O-(beta-D-glucopyranosyl)-sn-glycerol + UDP-alpha-D-glucose = a 1,2-diacyl-3-O-(beta-D-Glc-(1->6)-beta-D-Glc)-sn-glycerol + UDP + H(+) [RHEA:39031]
  a 1,2-diacyl-sn-glycerol + UDP-alpha-D-glucose = a 1,2-diacyl-3-O-(beta-D-glucopyranosyl)-sn-glycerol + UDP + H(+) [RHEA:17285]
  Location: Cell membrane
  Evidence for the pathway: by sequence model
